lncRNA: lust (RBM5 antisense RNA 1)
Species: Homo sapiens
Database: OmniPath curated lncRNA targets

Targets, direction not stated (1):
- RBM5 (RNA binding motif protein 5): ncRDeathDB; PMID 19559772
